Pathway figure: Pulmonary vasodilation is a synchronized process
Paper: Prenatal programming of pulmonary hypertension induced by chronic hypoxia or ductal ligation in sheep. Demosthenes G. Papamatheakis, et al. Pulm Circ. 2013 Dec;3(4):757-780. PMC4070839, F2

Caption: Pulmonary vasodilation is a synchronized process. A variety of substances, shear stress, and membrane stretch work together to increase prostacyclin, nitric oxide (NO) production, and other pathways defined broadly as endothelial-derived hyperpolarizing factors that collectively cause vascular dilation. The signaling molecules released from the endothelium and activated pathways work in conjunction with epinephrine and other neurohumoral substances to increase the activity of protein kinases A and G (PKA and PKG, respectively). As discussed in the text, these kinases phosphorylate many targets that reduce the level of vascular contraction, pathways that have not been fully examined in the fetus. A dashed green arrow indicates an activation pathway; a dashed red line with a bar indicates an inhibition pathway; a dashed blue arrow indicates movement of calcium. AC: adenylate cyclase; ACh: acetylcholine; AMP: adenosine monophosphate; BK: bradykinin; BKCa: calcium- and voltage-activated potassium channel; CaL: L-type Ca2+ channel; CaM/CAMKII: calmodulin and Ca2+/calmodulin-dependent protein kinase II; cAMP: cyclic adenosine monophosphate; cGMP: cyclic guanosine monophosphate; CO: carbon monoxide; CPI-17: C-kinase potentiated protein phosphatase-1 inhibitor; EDHF: endothelial-derived hyperpolarizing factors; Em: membrane potential; eNOS: endothelial nitric oxide synthase; Epi: epinephrine; Gq/Gs: q and s alpha subunits of G protein–coupled receptor; GMP: guanosine monophosphate; HO-1/2: heme oxygenase 1 and 2; MLC20/MLC20-P: 20-kDa myosin light chain and phosphorylated moiety; MLCK: myosin light-chain kinase; MLCP: myosin light-chain phosphatase; PDE3/4/5: phosphodiesterases 3, 4, and 5; PGI2: prostacyclin; PLA2: phospholipase A2; PP1c: protein phosphatase-1c; RhoA/ROCK: Ras homolog gene family, member A, and associated kinase; RyR: ryanodine receptor; SERCA: sarco/endoplasmic reticulum Ca2+-ATPase; sGC: soluble guanylate cyclase.
